thyroid hormone metabolism I (via deiodination)

Source: MetaCyc pathway diagram

Identifier: PWY-6260

Processes:
1. L-thyroxine + A(H2) => H+ + A + iodide + 3,5,3'-triiodo-L-thyronine
   catalysed by: D2; D1 (needs or is activated by selenide [plasma membrane], L-selenocysteine [plasma membrane]) (inhibited by propylthiouracil [plasma membrane])
2. A(H2) + 3,5,3'-triiodo-L-thyronine => H+ + 3,3'-diiodothyronine + iodide + A
   catalysed by: Dio1; D3
3. A(H2) + L-thyroxine => iodide + A + H+ + 3,3',5'-triiodo-L-thyronine
   catalysed by: D3; D1
4. A(H2) + 3,3',5'-triiodo-L-thyronine => 3,3'-diiodothyronine + H+ + A + iodide
   catalysed by: D2; D1
5. 3,3'-diiodothyronine + A(H2) => 3'-monoiodothyronine + A + iodide + H+
   catalysed by: D3
6. A(H2) + 3,3',5'-triiodo-L-thyronine => H+ + iodide + A + 3',5'-diiodothyronine
   catalysed by: D3
7. A(H2) + 3',5'-diiodothyronine => H+ + 3'-monoiodothyronine + iodide + A
   catalysed by: D2; D1 (inhibited by 3,5,3'-triiodo-L-thyronine [plasma membrane])
8. 3'-monoiodothyronine + A(H2) => A + iodide + L-thyronine + H+
9. 3,5,3'-triiodo-L-thyronine + A(H2) => H+ + iodide + 3,5-diiodothyronine + A
10. A(H2) + 3,5-diiodothyronine => A + iodide + 3-monoiodothyronine + H+
   catalysed by: Dio1; D3
11. A(H2) + 3,3'-diiodothyronine => H+ + 3-monoiodothyronine + iodide + A
   catalysed by: Dio1
12. 3-monoiodothyronine + A(H2) => H+ + A + L-thyronine + iodide
   catalysed by: D3
